Organism: Bacillus subtilis 168
Source: SubtiWiki

Genes in order:
1. tenA (BSU_11650): thiaminase II
2. tenI (BSU_11660): thiazole tautomerase
3. thiO (BSU_11670): glycine oxidase
4. thiS (BSU_11680): sulfur carrier protein
5. thiG (BSU_11690): thiamin thiazole synthase
6. thiF (BSU_11700): unknown
7. thiD (BSU_11710): 4-amino-5-hydroxymethyl-2-methylpyrimidinepyrophosphate kinase

Rna switch: Thi-box

Operon: tenA to thiD operon
